A biochemical reaction

[Equation]
5-O-(1-Carboxyvinyl)-3-phosphoshikimate <=> Chorismate + Orthophosphate

[Compounds]
- Orthophosphate (C00009, H3PO4)
- Chorismate (C00251, C10H10O6)
- 5-O-(1-Carboxyvinyl)-3-phosphoshikimate (C01269, C10H13O10P)

[Substrate-product pairs]
- Chorismate / 5-O-(1-Carboxyvinyl)-3-phosphoshikimate (RC00586)

[Pathways]
- Phenylalanine, tyrosine and tryptophan biosynthesis (map00400)
- Metabolic pathways (map01100)
- Biosynthesis of secondary metabolites (map01110)
- Biosynthesis of amino acids (map01230)

[Modules]
- Shikimate pathway, phosphoenolpyruvate + erythrose-4P => chorismate (M00022)

Name of this reaction: 5-O-(1-carboxyvinyl)-3-phosphoshikimate phosphate-lyase (chorismate-forming)
KEGG reaction R01714

[Enzymes]
- 4.6.1.5 Transferred to (EC 4.2.3.5)

[Orthologs]
- chorismate synthase (aroC, K01736): budding yeast ARO2; Arabidopsis EMB1144; E. coli aroC

[Cross-references]
- RHEA: 21023
